Nek8: innate immunity interactions
Curated in InnateDB. Organism: Mus musculus.

- Stat4 interacts with Nek8 (transcriptional regulation; Nek8 dna). chromatin immunoprecipitation array, CD4-positive helper T cell, PMID 19710469